Pathway: L-alanine degradation via dehydrogenase pathway
Organism: Staphylococcus aureus (strain N315)

Class: Amino-acid degradation

Sub-pathway: NH(3) and pyruvate from L-alanine
Step 1 of 1: Alanine dehydrogenase 1, gene ald1 (SA1272), UniProt P99151, EC 1.4.1.1
  L-alanine + NAD(+) + H2O = pyruvate + NH4(+) + NADH + H(+) [RHEA:18405]
  Function: May play a role in cell wall synthesis as L-alanine is an important constituent of the peptidoglycan layer.
Step 1 of 1: Alanine dehydrogenase 2, gene ald2 (SA1531), UniProt Q99TF4, EC 1.4.1.1
  L-alanine + NAD(+) + H2O = pyruvate + NH4(+) + NADH + H(+) [RHEA:18405]
